Reaction: 50 beta-D-glucose + 250 D-glucopyranose 1-phosphate = Starch n=300 repeat units (80 repeat units amylose, 220 repeat units amylopectin, corresponds to maize starch) + 250 phosphate + 49 H2O
Not balanced or not checked.

The same reaction in each source database:
- BiGG: 250 D-Glucose 1-phosphate + 50 D-Glucose = 49 H2O H2O + 250 Phosphate + Starch n=300 repeat units (80 repeat units amylose, 220 repeat units amylopectin, corresponds to maize starch)

Names: Degradation of starch300 by phosphorylase, amylase, dextrinase, maltase (chloroplast), 1:5 glc-B:g1p (dark-dep rxn)

Source identifiers: BiGG STARCH300DEGR2B
MetaNetX MNXR138838
